EC 4.2.1.22: cystathionine beta-synthase (BRENDA) (part 1 of 6)
Reaction: L-serine + L-homocysteine = L-cystathionine + H2O
Class: Lyases > Carbon-oxygen lyases > Hydro-lyases
Synonyms: Cysteine synthase, Beta-thionase, Methylcysteine synthase, Serine sulfhydrylase, Serine sulphhydrase, Serine sulfhydrase, CBS, Hemoprotein H-450, hCBS, TM0935, cystathionine beta-synthase, osmoprotectant transporter OpuC, TA0289, TV1335, PF1953, PH0267, cystathionine beta-synthase domain-containing protein, CDCP2, cystathionine-beta-synthase, CBS424, ytCBS, yCBS, cystathionine beta synthase, CNNM2, Cys4, CysB, LbrM.17.0230
BRENDA pathways: cysteine metabolism; methionine metabolism; purine metabolism; serine metabolism
KEGG pathways: Biosynthesis of secondary metabolites; Cysteine and methionine metabolism; Glycine, serine and threonine metabolism; Microbial metabolism in diverse environments; Sulfur metabolism
MetaCyc pathways: L-cysteine biosynthesis I; L-cysteine biosynthesis III (from L-homocysteine); L-cysteine biosynthesis VI (reverse transsulfuration); L-methionine biosynthesis I; homocysteine and cysteine interconversion; hydrogen sulfide biosynthesis II (mammalian); taurine biosynthesis III

Braunstein, A.E.; Goryachenkova, E.V. The beta-replacement-specific pyridoxal-P-dependent lyases (1984), Adv. Enzymol. Relat. Areas Mol. Biol., 56, 1-89.
Organisms: Gallus gallus, Homo sapiens, Rattus norvegicus
Natural substrates and products: L-Serine + homocysteine -> ? [Gallus gallus, Homo sapiens, Rattus norvegicus]
Substrates and products: L-Cysteine + 2-mercaptoethanol -> HOOC-CH(NH2)-CH2-S-CH2-CH2OH + H2S [Rattus norvegicus]; L-Serine + homocysteine -> Cystathionine + H2O [Gallus gallus, Homo sapiens, Rattus norvegicus]
Cofactors: pyridoxal 5'-phosphate (requirement) [Homo sapiens, Rattus norvegicus]
Inhibitors (-): aminooxyacetic acid [Homo sapiens, Rattus norvegicus]; hydroxylamine [Homo sapiens, Rattus norvegicus]
KM: 0.59 mM for homocysteine [Homo sapiens]; 1.15 mM for L-Ser [Homo sapiens]; 8 mM for L-Ser [Rattus norvegicus]; 18 mM for homocysteine [Rattus norvegicus]; 24 mM for 2-mercaptoethanol [Rattus norvegicus]; 36 mM for L-Cys (cosubstrate 2-mercaptoethanol) [Rattus norvegicus]
Source tissue: liver [Gallus gallus, Homo sapiens, Rattus norvegicus]
pH optimum: 8.4-9 [Homo sapiens]
Stability: 2-mercaptoethanol stabilizes [Homo sapiens, Rattus norvegicus]; high protein concentration stabilizes [Homo sapiens, Rattus norvegicus]; lyophilization inactivates [Homo sapiens, Rattus norvegicus]

Skovby, F.; Kraus, J.P.; Rosenberg, L.E. Biosynthesis and proteolytic activation of cystathionine beta-synthase in rat liver (1984), J. Biol. Chem., 25, 588-593.
Organisms: Rattus norvegicus
Natural substrates and products: L-Serine + homocysteine -> ?
Substrates and products: L-Serine + homocysteine -> Cystathionine + H2O
Cofactors: pyridoxal 5'-phosphate (requirement)
KM: 0.8 mM for homocysteine (enzyme composed of MW 48000 subunits); 4 mM for L-Ser; 25 mM for homocysteine (enzyme composed of MW 68000 subunits)
Source tissue: liver
Post-translational modification: proteolytic modification (the tetrameric enzyme, MW 4 * 68000, is processed to a dimeric (2 * 48000) enzyme by proteolysis, 60fold increase of activity)
Subunits: dimer (2 * 48000, proteolytically activated enzyme, derived from 4 * 68000 enzyme, SDS-PAGE); tetramer (4 * 68000, enzyme from fresh liver extract, SDS-PAGE)
Molecular weight: 48000 Da (2 * 48000, proteolytically activated enzyme, derived from 4 * 68000 enzyme, SDS-PAGE); 68000 Da (2 * 48000, proteolytically activated enzyme, derived from 4 * 68000 enzyme, SDS-PAGE); 68000 Da (4 * 68000, enzyme from fresh liver extract, SDS-PAGE); 100000 Da (aged enzyme extract, gel filtration); 250000 Da (fresh enzyme extract, gel filtration)

Kraus, J.P.; Rosenberg, L.E. Cystathionine beta-synthase from human liver: improved purification scheme and additional characterization of the enzyme in crude and pure form (1983), Arch. Biochem. Biophys., 222, 44-52.
Organisms: Homo sapiens
Natural substrates and products: L-Serine + homocysteine -> ?
Substrates and products: L-Serine + homocysteine -> Cystathionine + H2O
KM: 0.59 mM for homocysteine
Specific activity: 5.6 µmol/min/mg
Source tissue: liver
Subunits: dimer (2 * 48000, proteolytically activated enzyme, derived from 4 * 68000 enzyme, SDS-PAGE); tetramer (4 * 68000, enzyme from fresh liver extract, SDS-PAGE)
Molecular weight: 48000 Da (2 * 48000, proteolytically activated enzyme, derived from 4 * 68000 enzyme, SDS-PAGE); 68000 Da (2 * 48000, proteolytically activated enzyme, derived from 4 * 68000 enzyme, SDS-PAGE); 68000 Da (4 * 68000, enzyme from fresh liver extract, SDS-PAGE)
Storage: -80°C, potassium phosphate buffer, pH 6.5, 1 mM 2-mercaptoethanol, 3 years, no loss of activity

Kraus, J.; Packman, S.; Fowler, B.; Rosenberg, L.E. Purification and properties of cystathionine beta-synthase from human liver (1978), J. Biol. Chem., 253, 6523-6528.
Organisms: Homo sapiens
Natural substrates and products: L-Serine + homocysteine -> ?
Substrates and products: L-Serine + homocysteine -> Cystathionine + H2O
Cofactors: pyridoxal 5'-phosphate (requirement)
Inhibitors (-): hydroxylamine
KM: 0.59 mM for homocysteine; 1.15 mM for L-Ser
Specific activity: 2.6 µmol/min/mg
Localisation: cytosol
Source tissue: liver
Molecular weight: 94000 Da (gel filtration)
pH optimum: 8.4-9
Storage: -15°C, 40% glycerol, 5 weeks stable

Ansell, P.R.J.; Tudball, N. The existence of human liver cystathionine beta-synthase in multiple molecular forms (1977), Biochim. Biophys. Acta, 483, 443-451.
Organisms: Homo sapiens
Natural substrates and products: L-Serine + homocysteine -> ?
Substrates and products: L-Serine + homocysteine -> Cystathionine + H2O
Source tissue: liver
Molecular weight: 50000-130000 Da (existence in multiple molecular forms of MW 50000-130000, 235000, 500000, gel filtration); 235000 Da (existence in multiple molecular forms of MW 50000-130000, 235000, 500000, gel filtration); 500000 Da (existence in multiple molecular forms of MW 50000-130000, 235000, 500000, gel filtration)

Suda, M.; Nakagawa, H.; Kimura, H. Cystathionine synthase (rat liver) (1971), Methods Enzymol., 17B, 454-458.
Organisms: Rattus norvegicus
Natural substrates and products: L-Serine + homocysteine -> ?
Substrates and products: L-Serine + homocysteine -> Cystathionine + H2O
Cofactors: pyridoxal 5'-phosphate (requirement)
KM: 1.6 mM for L-Ser
Specific activity: 1.2 µmol/min/mg
Source tissue: liver
pH optimum: 8.6
Storage: -20°C, potassium phosphate buffer, pH 7.8, EDTA

Roper, M.D.; Kraus, J.P. Rat cystathionine beta-synthase: expression of four alternatively spliced isoforms in transfected cultured cells (1992), Arch. Biochem. Biophys., 298, 514-521.
Organisms: Rattus norvegicus
Natural substrates and products: L-Serine + homocysteine -> ? (initial step in transsulfuration forming cysteine. Homocysteine is a relatively toxic amino acid, which levels have to be kept low)
Substrates and products: L-Serine + homocysteine -> Cystathionine + H2O
KM: 6 mM for L-Ser (value is reduced 8fold by S-adenosyl-L-methionine)
Source tissue: liver
Cloning: expression in CHO/duk- cell line

Tudball, N.; Reed, M.A. Purification and properties of cystathionine synthase from human liver (1975), Biochem. Biophys. Res. Commun., 67, 550-555.
Organisms: Homo sapiens
Natural substrates and products: L-Serine + homocysteine -> ?
Substrates and products: L-Serine + homocysteine -> Cystathionine + H2O
Cofactors: pyridoxal 5'-phosphate (requirement)
KM: 0.91 mM for L-Ser; 3.41 mM for homocysteine (enzyme form beta); 3.98 mM for homocysteine (enzyme form alpha)
Source tissue: liver
Molecular weight: 250000 Da (gel filtration)
pH optimum: 7.9-8.3 (enzyme form alpha); 8.3 (enzyme form beta)
Storage: -20°C, 0.1 M Tris-HCl buffer, pH 7.5, 0.1 mM pyridoxal 5'-phosphate

Porter, P.N.; Grishaver, M.S.; Jones, O.W. Characterization of human cystathionine beta-synthase. Evidence for the identity of human L-serine dehydratase and cystathionine beta-synthase (1974), Biochim. Biophys. Acta, 364, 128-139.
Organisms: Homo sapiens
Natural substrates and products: L-Serine + homocysteine -> ?
Substrates and products: L-Serine + homocysteine -> Cystathionine + H2O; L-Serine + HS- -> Cysteine + OH-
Cofactors: pyridoxal 5'-phosphate (requirement)
Inhibitors (-): hydroxylamine
Source tissue: liver

Pieniazek, N.J.; Stepien, P.P.; Paszewski, A. An Aspergillus nidulans mutant lacking cystathionine beta-synthase: identity of L-serine sulfhydrolase with cystathionine beta-synthase and its distinctness from O-acetyl-L-serine sulfhydrolase (1973), Biochim. Biophys. Acta, 297, 37-47.
Organisms: Aspergillus nidulans
Natural substrates and products: L-Serine + homocysteine -> ?
Substrates and products: L-Serine + homocysteine -> Cystathionine + H2O; L-Serine + HS- -> Cysteine + OH-

Braunstein, A.E.; Goryachenkova, E.V.; Tolosa, E.A.; Willhardt, I.H.; Yefremova, L.L. Specificity and some other properties of liver serine sulphhydrolase: evidence for its identity with cystathionine beta-synthase (1971), Biochim. Biophys. Acta, 242, 247-260.
Organisms: Gallus gallus, Rattus norvegicus
Natural substrates and products: L-Serine + homocysteine -> ? (synthesis of cystathionine) [Gallus gallus, Rattus norvegicus]
Substrates and products: beta-Chloro-DL-alanine + DL-homocysteine -> ? [Rattus norvegicus]; beta-Cyano-DL-alanine + DL-homocysteine -> ? [Rattus norvegicus]; DL-Serine-O-sulfate + DL-homocysteine -> ? [Rattus norvegicus]; L-Cysteine + 2-mercaptoethanol -> HOOC-CH(NH2)-CH2-S-CH2-CH2OH + H2S [Rattus norvegicus]; L-Serine + homocysteine -> Cystathionine + H2O [Gallus gallus, Rattus norvegicus]; S-Methyl-L-cysteine + DL-homocysteine -> ? [Rattus norvegicus]
Inhibitors (-): hydroxylamine [Rattus norvegicus]
KM: 18 mM for homocysteine (cosubstrate L-Ser) [Rattus norvegicus]; 24 mM for 2-mercaptoethanol (cosubstrate L-Cys) [Rattus norvegicus]; 36 mM for L-Cys (cosubstrate 2-mercaptoethanol) [Rattus norvegicus]; 68 mM for DL-homocysteine (cosubstrate L-Ser) [Rattus norvegicus]
Source tissue: liver [Gallus gallus, Rattus norvegicus]
Molecular weight: 250000 Da (fresh enzyme extract, gel filtration) [Rattus norvegicus]

Nakagawa, H.; Kimura, H. Purification and properties of cystathionine synthetase from rat liver: separation of cystathionine synthetase from serine dehydratase (1968), Biochem. Biophys. Res. Commun., 32, 208-214.
Organisms: Rattus norvegicus
Natural substrates and products: L-Serine + homocysteine -> ?
Substrates and products: L-Serine + homocysteine -> Cystathionine + H2O
Cofactors: pyridoxal 5'-phosphate (requirement)
Inhibitors (-): hydroxylamine
Specific activity: 1.2 µmol/min/mg
Source tissue: liver
Storage: -20°C, 0.02 M potassium phosphate buffer, pH 7.8, 1 mM EDTA, 1 month stable

Schlossmann, K.; Brueggemann, J.; Lynen, F. Biosynthese des Cysteins. I. Nachweis und Isolierung der Serinsulfhydrase aus Bäckerhefe (1962), Biochem. Z., 336, 258-273.
Organisms: Saccharomyces cerevisiae
Natural substrates and products: L-Serine + homocysteine -> ?
Substrates and products: L-Serine + homocysteine -> Cystathionine + H2O; L-Serine + HS- -> Cysteine + OH-
Cofactors: pyridoxal 5'-phosphate (requirement)

Walker, J.; Barrett, J. Biochemical characterization of the enzyme responsible for activated L-serine sulphydrase" activity in nematodes (1992), Exp. Parasitol., 74, 205-215.
Organisms: Haemonchus contortus, Nippostrongylus brasiliensis, Steinernema bibionis, Trichostrongylus colubriformis
Reaction and mechanism: L-serine + L-homocysteine = L-cystathionine + H2O (sequential bisubstrate mechanism in which no product release occurs until both substrates are bound to the enzyme to form a ternary complex) [Trichostrongylus colubriformis, Steinernema bibionis]
Natural substrates and products: L-Serine + homocysteine -> ? [Haemonchus contortus, Nippostrongylus brasiliensis, Trichostrongylus colubriformis, Steinernema bibionis]
Substrates and products: L-Cysteine + 1-butanethiol -> ? [Haemonchus contortus, Nippostrongylus brasiliensis]; L-Cysteine + 1-mercapto-2-propanol -> HOOC-CH(NH2)-CH2-S-CH2-CH(OH)-CH3 + H2S [Haemonchus contortus, Nippostrongylus brasiliensis, Trichostrongylus colubriformis]; L-Cysteine + 1-pentanethiol -> ? [Haemonchus contortus, Nippostrongylus brasiliensis]; L-Cysteine + 2-mercaptoethanol -> HOOC-CH(NH2)-CH2-S-CH2-CH2OH + H2S [Trichostrongylus colubriformis, Steinernema bibionis]; L-cysteine + 2-mercaptoethanol -> S-hydroxyethyl-L-cysteine + H2S [Haemonchus contortus]; L-Cysteine + cysteamine -> ? [Haemonchus contortus, Nippostrongylus brasiliensis]; L-Cysteine + dithioerythritol -> ? [Haemonchus contortus, Nippostrongylus brasiliensis]; L-Cysteine + dithiothreitol -> ? [Haemonchus contortus, Nippostrongylus brasiliensis]; L-Cysteine + DL-homocysteine -> Cystathionine + H2S [Haemonchus contortus, Nippostrongylus brasiliensis, Trichostrongylus colubriformis]; L-Cysteine + monothioglycerol -> ? [Haemonchus contortus, Nippostrongylus brasiliensis, Trichostrongylus colubriformis]; L-Serine + homocysteine -> Cystathionine + H2O [Haemonchus contortus, Nippostrongylus brasiliensis, Trichostrongylus colubriformis, Steinernema bibionis]
Cofactors: pyridoxal 5'-phosphate (requirement) [Haemonchus contortus, Nippostrongylus brasiliensis]
Inhibitors (-): 2,4-Dichlorophenol [Haemonchus contortus, Nippostrongylus brasiliensis]; alizarin [Haemonchus contortus, Nippostrongylus brasiliensis]; aminooxyacetic acid [Haemonchus contortus, Nippostrongylus brasiliensis]; bithionol [Haemonchus contortus, Nippostrongylus brasiliensis]; closantel [Haemonchus contortus, Nippostrongylus brasiliensis]; Dichlorophene [Haemonchus contortus, Nippostrongylus brasiliensis]; ellagic acid [Haemonchus contortus, Nippostrongylus brasiliensis]; Hexachlorophene [Haemonchus contortus, Nippostrongylus brasiliensis]; purpurogallin [Haemonchus contortus, Nippostrongylus brasiliensis]; quercetin [Haemonchus contortus, Nippostrongylus brasiliensis]; Rafoxanide [Haemonchus contortus, Nippostrongylus brasiliensis]
KM: 0.21 mM for L-Cys [Haemonchus contortus]; 5.58 mM for 2-mercaptoethanol [Haemonchus contortus]
Localisation: cytosol [Haemonchus contortus, Nippostrongylus brasiliensis]
pH optimum: 9 [Haemonchus contortus, Nippostrongylus brasiliensis]
pH range: 4.5-10.5 [Nippostrongylus brasiliensis]; 6.5-10.5 [Haemonchus contortus]

Walker, J.; Barrett, J.; Thong, K.W. The identification of a variant form of cystathionine beta-synthase (1992), Exp. Parasitol., 75, 415-424.
Organisms: Haemonchus contortus, Nippostrongylus brasiliensis, Panagrellus redivivus, Rattus norvegicus, Steinernema bibionis, Trichostrongylus colubriformis
Natural substrates and products: L-Serine + homocysteine -> ? [Rattus norvegicus, Panagrellus redivivus, Haemonchus contortus, Nippostrongylus brasiliensis, Trichostrongylus colubriformis, Steinernema bibionis]
Substrates and products: L-Cysteine + 1-mercapto-2-propanol -> HOOC-CH(NH2)-CH2-S-CH2-CH(OH)-CH3 + H2S [Haemonchus contortus, Nippostrongylus brasiliensis]; L-Cysteine + 1-mercapto-2-propanol -> HOOC-CH(NH2)-CH2-S-CH2-CH(OH)-CH3 + H2S (activated L-serine sulfhydrase) [Trichostrongylus colubriformis]; L-Cysteine + 2-mercaptoethanol -> HOOC-CH(NH2)-CH2-S-CH2-CH2OH + H2S [Rattus norvegicus, Panagrellus redivivus, Trichostrongylus colubriformis, Steinernema bibionis]; L-Cysteine + DL-homocysteine -> Cystathionine + H2S [Rattus norvegicus, Panagrellus redivivus, Haemonchus contortus, Nippostrongylus brasiliensis, Trichostrongylus colubriformis]; L-Cysteine + monothioglycerol -> ? [Haemonchus contortus, Nippostrongylus brasiliensis, Trichostrongylus colubriformis]; L-Serine + homocysteine -> Cystathionine + H2O [Rattus norvegicus, Panagrellus redivivus, Haemonchus contortus, Nippostrongylus brasiliensis, Trichostrongylus colubriformis, Steinernema bibionis]; L-Serine + HS- -> Cysteine + OH- [Rattus norvegicus, Panagrellus redivivus, Haemonchus contortus, Nippostrongylus brasiliensis, Trichostrongylus colubriformis, Steinernema bibionis]
Molecular weight: 115000 Da (aged enzyme extract, gel filtration) [Rattus norvegicus]; 119000 Da (fresh enzyme extract, gel filtration) [Trichostrongylus colubriformis]; 288000 Da (fresh and aged enzyme extract, gel filtration) [Nippostrongylus brasiliensis]; 290000 Da (fresh enzyme extract, gel filtration) [Rattus norvegicus]
Stability: inactivation by aging [Nippostrongylus brasiliensis]

Ono, B.I.; Kijima, K.; Inoue, T.; Miyoshi, A.I.; Matsuda, A.; Shinoda, S. Purification and properties of Saccharomyces cerevisiae cystathionine beta-synthase (1994), Yeast, 10, 333-339.
Organisms: Saccharomyces cerevisiae
Natural substrates and products: L-Serine + homocysteine -> ? (reverse trans-sulfuration pathway)
Substrates and products: L-Serine + homocysteine -> Cystathionine + H2O
Cofactors: pyridoxal 5'-phosphate (requirement); S-adenosyl-L-methionine (activation)
Inhibitors (-): hydroxylamine; iodoacetate; p-chloromercuribenzoate
KM: 2.19 mM for L-Ser; 2.25 mM for homocysteine
kcat: 7.38 s-1 for homocysteine; 7.97 s-1 for L-Ser
Subunits: tetramer (4 * 55000, SDS-PAGE)
Molecular weight: 55000 Da (4 * 55000, SDS-PAGE); 235000 Da (gel filtration)
pH optimum: 7.5
Temperature optimum: 33 °C

Bukovska, G.; Kery, V.; Kraus, J.P. Expression of human cystathionine beta-synthase in Escherichia coli: purification and characterization (1994), Protein Expr. Purif., 5, 442-448.
Organisms: Homo sapiens
Natural substrates and products: L-Serine + homocysteine -> ?
Substrates and products: L-Serine + homocysteine -> Cystathionine + H2O (ir)
Cofactors: pyridoxal 5'-phosphate (requirement); S-adenosyl-L-methionine (allosterical regulation, increase of the enzyme's affinity for homocysteine)
KM: 1.1 mM for homocysteine (absence of S-adenosyl-L-methionine); 3.1 mM for L-Ser (absence of S-adenosyl-L-methionine)
Specific activity: 3.5 µmol/min/mg
Subunits: x * 63000, SDS-PAGE
Molecular weight: high tendency for aggregation; 63000 Da (x * 63000, SDS-PAGE)
Storage: -70°C
Cloning: expression in Escherichia coli

Taoka, S.; Ohja, S.; Shan, X.; Kruger, W.D.; Banerjee, R. Evidence for heme-mediated redox regulation of human cystathionine beta-synthase activity (1998), J. Biol. Chem., 273, 25179-25184.
Organisms: Homo sapiens
Natural substrates and products: L-Serine + homocysteine -> ?
Substrates and products: L-Serine + homocysteine -> Cystathionine + H2O
Cofactors: heme (2 mol per mol of tetrameric enzyme); pyridoxal 5'-phosphate (2 mol per mol of tetrameric enzyme)
KM: 2 mM for L-Ser (no influence of S-adenosyl-L-methionine, recombinant enzyme); 4.8 mM for homocysteine (absence of S-adenosyl-L-methionine, recombinant enzyme); 5 mM for homocysteine (presence of S-adenosyl-L-methionine, recombinant enzyme)
Specific activity: 4.6 µmol/min/mg (recombinant enzyme)
pH optimum: 8.5 (recombinant enzyme)
Cloning: expression in Escherichia coli

Kery, V.; Poneleit, L.; Meyer, J.D.; Manning, M.C.; Kraus, J.P. Binding of pyridoxal 5'-phosphate to the heme protein human cystathionine beta-synthase (1999), Biochemistry, 38, 2716-2724.
Organisms: Homo sapiens
Natural substrates and products: L-Serine + homocysteine -> ?
Substrates and products: L-Serine + homocysteine -> Cystathionine + H2O
Cofactors: heme (2 mol per mol of tetrameric enzyme); pyridoxal 5'-phosphate (Lys119 is eesential for the formation of the internal aldimine with pyridoxal 5'-phosphate)
Cloning: expression in Escherichia coli

Papadopoulos, A.I.; Walker, J.; Barrett, J. A novel cystathionine beta-synthase from Panagrellus redivivus (Nematoda) (1996), Int. J. Biochem. Cell Biol., 28, 543-549.
Organisms: Panagrellus redivivus
Natural substrates and products: L-Serine + homocysteine -> ?
Substrates and products: L-Cysteine + 2-mercaptoethanol -> HOOC-CH(NH2)-CH2-S-CH2-CH2OH + H2S; L-Cysteine + DL-homocysteine -> Cystathionine + H2S; L-Serine + homocysteine -> Cystathionine + H2O; no L-serine sulfhydrase activity
Metals and ions: Na+, K+, Li+, Ca2+, Mg2+, Zn2+, Co2+, no effect on activity
Inhibitors (-): beta-chloro-L-alanine; bithionol; Cd2+; Cu3+; Dichlorophene; Hexachlorophene
KM: 0.13 mM for L-Cys; 1.72 mM for 2-mercaptoethanol
Specific activity: 32 µmol/min/mg
Localisation: cytosol
pH optimum: 8-9

Kery, V.; Poneleit, L.; Kraus, J.P. Trypsin cleavage of human cystathionine beta-synthase into an evolutionary conserved active core: structural and functional consequences (1998), Arch. Biochem. Biophys., 355, 222-232.
Organisms: Homo sapiens
Natural substrates and products: L-Serine + homocysteine -> ? (irreversible step in transsulfuration pathway)
Substrates and products: L-Serine + homocysteine -> Cystathionine + H2O
Cofactors: S-adenosyl-L-methionine
Post-translational modification: proteolytic modification (trypsinolyis occurs initially at Lys30, Lys36, Lys39, then at Arg413 and transforms the tetrameric enzyme to a dimer of MW 85000 which is twice as active as the tetramer)
Thermal stability: dissociation of tetrameric enzyme to dimeric form, initiated by proteolysis decreases thermostability

Gallagher, P.M.; Naughten, E.; Hanson, N.Q.; Schwichtenberg, K.; Bignell, M.; Yuan, M.; Ward, P.; Yap, S.; Whitehead, A.S.; Tsai, M.Y. Characterization of mutations in the cystathionine beta-synthase gene in irish patients with homocystinuria (1998), Mol. Genet. Metab., 65, 298-302.
Organisms: Homo sapiens
Natural substrates and products: L-Serine + homocysteine -> ? (reduced activity of EC 4.2.1.22 in patients with homocystinuria due to mutations in the CBS gene)
Source tissue: blood

Janosik, M.; Meier, M.; Kery, V.; Oliveriusova, J.; Burkhard, P.; Kraus, J.P. Crystallization and preliminary x-ray diffraction analysis of the active core of human recombinant cystathionine beta-synthase: an enzyme involved in vascular disease (2001), Acta Crystallogr. Sect. D, D57, 289-291.
Organisms: Homo sapiens
Substrates and products: L-Serine + homocysteine -> Cystathionine + H2O
Subunits: dimer (truncated form of the enzyme); oligomer (full length subunits for tetramers and higher oligomers); tetramer (full length subunits for tetramers and higher oligomers)
Crystal structure: with heme and pyridoxal 5'-phosphate, hanging drop vapor diffusion method
Cloning: truncated form fused with glutathione S-transferase
Application: medicine (inherited deficiency leads to homocystinuria, an autosomal recessivlely inherited disease of sulfur metabolism)

Vadon-Le Goff, S.; Delaforge, M.; Boucher, J.L.; Janosik, M.; Kraus, J.P.; Mansuy, D. Coordination chemistry of the heme in cystathionine beta-synthase: formation of iron(II)-isonitrile complexes (2001), Biochem. Biophys. Res. Commun., 283, 487-492.
Organisms: Homo sapiens, Rattus norvegicus
Protein: male Sprague-Dawley [Rattus norvegicus]
Substrates and products: L-Serine + homocysteine -> Cystathionine + H2O [Homo sapiens, Rattus norvegicus]
Cofactors: heme (ferrous CBS can form a complex with isonitriles) [Homo sapiens]; heme (ferruous CBS can form a complex with isonitriles) [Rattus norvegicus]
Source tissue: liver [Rattus norvegicus]

Taoka, S.; Widjaja, L.; Banerjee, R. Assignment of enzymatic functions to specific regions of the PLP-dependent heme protein cystathionine beta-synthase (1999), Biochemistry, 38, 13155-13161.
Organisms: Homo sapiens
Substrates and products: L-Serine + homocysteine -> Cystathionine + H2O
Cofactors: heme; pyridoxal 5'-phosphate
Activators (+): S-adenosyl-L-methionine (activates full length enzyme, but not the truncated core, 4 S-adenosyl-L-methionine molecules per tetramer)
KM: 2 mM for L-serine (pH 6.8, 37°C, full length enzyme after L-serine pre-treatment); 5 mM for homocysteine (pH 6.8, 37°C, full length enzyme after L-serine pre-treatment); 5.5 mM for L-serine (pH 6.8, 37°C, full length enzyme after homocysteine pre-treatment); 9.7 mM for homocysteine (pH 6.8, 37°C, deltaC143 mutant after L-serine pre-treatment); 14 mM for L-serine (pH 6.8, 37°C, deltaC143 mutant after homocysteine pre-treatment); 15 mM for homocysteine (pH 6.8, 37°C, full length enzyme after homocysteine pre-treatment); 18 mM for L-serine (pH 6.8, 37°C, deltaC143 mutant after L-serine pre-treatment); 67 mM for homocysteine (pH 6.8, 37°C, deltaC143 mutant after homocysteine pre-treatment)
kcat: 19 s-1 for L-serine (pH 6.8, 37°C, deltaC143 mutant after L-serine pre-treatment); 21 s-1 for L-serine (pH 6.8, 37°C, full length enzyme after L-serine pre-treatment); 39 s-1 for L-serine (pH 6.8, 37°C, full length enzyme after homocysteine pre-treatment); 45 s-1 for L-serine (pH 6.8, 37°C, deltaC143 mutant after homocysteine pre-treatment)
Variants: CBSdeltaC143, truncated catalytic core in which the C-terminal 143 amino acid residues are deleted, higher Km for the substrates
Subunits: dimer (truncated catalytic core); tetramer (native enzyme)
Purification: CBSdeltaC143

Taoka, S.; West, M.; Banerjee, R. Characterization of the heme and pyridoxal phosphate cofactors of human cystathionine beta-synthase reveals nonequivalent active sites (1999), Biochemistry, 38, 2738-2744.
Organisms: Homo sapiens
Substrates and products: L-Serine + homocysteine -> Cystathionine + H2O
Cofactors: heme; pyridoxal 5'-phosphate (4 pyridoxal phosphate molecules per tetramer)
Inhibitors (-): CO (reversible competitive with respect to homocysteine, complete loss of activity at 0.06 mM); cyanide
Ki: 2.3 mM for cyanide (37°C); 5.6 mM for CO (37°C under anaerobic conditions)

Ojha, S.; Hwang, J.; Kabil, O.; Penner-Hahn, J.E.; Banerjee, R. Characterization of the heme in human cystathionine beta-synthase by X-ray absorption and electron paramagnetic resonance spectroscopies (2000), Biochemistry, 39, 10542-10547.
Organisms: Homo sapiens
Natural substrates and products: key enzyme involved in intracellular metabolism of homocysteine
Substrates and products: L-Serine + homocysteine -> Cystathionine + H2O
Cofactors: heme; pyridoxal 5'-phosphate
Purification: full length protein and truncated variant lacking 143 amino acid residues at the C-terminus

Jhee, K.H.; McPhie, P.; Miles, E.W. Domain architecture of the heme-independent yeast cystathionine beta-synthase provides insights into mechanisms of catalysis and regulation (2000), Biochemistry, 39, 10548-10556.
Organisms: Saccharomyces cerevisiae
Substrates and products: L-Serine + homocysteine -> Cystathionine + H2O
Cofactors: pyridoxal 5'-phosphate (dependent)
KM: 2.2 mM for L-serine (37°C); 2.2 mM for homocysteine (37°C)
kcat: 7.6 s-1 for L-serine (37°C)
Specific activity: 73 µmol/min/mg
Variants: truncated version residues 1-353 is catalytically active and binds pyridoxal phosphate, removal of residues 354-507 increases the specific activity and alters steady-state kinetic parameters
Subunits: dimer (truncated enzyme); octamer (full-length enzyme is a mixture of tetramer and octamer); tetramer (full-length enzyme is a mixture of tetramer and octamer)
Molecular weight: 70000 Da (gel filtration, truncated enzyme, dimer); 400000 Da (gel filtration, truncated enzyme, octamer)
pH optimum: 8.5

Janosik, M.; Kery, V.; Gaustadnes, M.; Maclean, K.N.; Kraus, J.P. Regulation of human cystathionine beta-synthase by S-adenosyl-L-methionine: evidence for two catalytically active conformations involving an autoinhibitory domain in the C-terminal region (2001), Biochemistry, 40, 10625-10633.
Organisms: Homo sapiens
Substrates and products: L-Serine + homocysteine <=> Cystathionine + H2O
Activators (+): S-adenosyl-L-methionine (induces conformational change)
KM: 0.05 mM for homocysteine (S466L mutant, 37°C, absence of S-adenosyl-L-methionine); 0.08 mM for homocysteine (wild-type enzyme, 37°C, presence of S-adenosyl-L-methionine); 0.1 mM for homocysteine (I435T mutant, 37°C, absence of S-adenosyl-L-methionine); 0.17 mM for homocysteine (wild-type enzyme, 37°C, absence of S-adenosyl-L-methionine); 0.2 mM for homocysteine (I435T mutant, 37°C, presence of S-adenosyl-L-methionine); 3.6 mM for L-serine (wild-type enzyme, 37°C, presence of S-adenosyl-L-methionine); 4.2 mM for L-serine (I435T mutant, 37°C, absence of S-adenosyl-L-methionine); 4.5 mM for L-serine (I435T mutant, 37°C, presence of S-adenosyl-L-methionine); 4.9 mM for L-serine (wild-type enzyme, 37°C, absence of S-adenosyl-L-methionine); 7.2 mM for L-serine (S466L mutant, 37°C, absence of S-adenosyl-L-methionine)
kcat: 5.4 s-1 for L-serine (wild-type enzyme, 37°C, absence of S-adenosyl-L-methionine); 5.9 s-1 for L-serine (I435T mutant, 37°C, absence of S-adenosyl-L-methionine); 5.9 s-1 for homocysteine (I435T mutant, 37°C, absence of S-adenosyl-L-methionine); 6.2 s-1 for homocysteine (wild-type enzyme, 37°C, absence of S-adenosyl-L-methionine); 14.6 s-1 for L-serine (S466L mutant, 37°C, absence of S-adenosyl-L-methionine); 15.5 s-1 for homocysteine (S466L mutant, 37°C, absence of S-adenosyl-L-methionine); 15.8 s-1 for L-serine (I435T mutant, 37°C, presence of S-adenosyl-L-methionine); 19.7 s-1 for L-serine (wild-type enzyme, 37°C, presence of S-adenosyl-L-methionine); 32.1 s-1 for homocysteine (I435T mutant, 37°C, presence of S-adenosyl-L-methionine); 34 s-1 for homocysteine (wild-type enzyme, 37°C, presence of S-adenosyl-L-methionine)
Variants: I435T (inducible by S-adenosyl-L-methionine, but less responsive than wild-type enzyme to physiologically relevant concentrations); S466L (not inducible by S-adenosyl-L-methionine)
Subunits: multimer (wild-type enzyme and I435T mutant, gel filtration); octamer (wild-type enzyme and I435T mutant, gel filtration)
Molecular weight: 486000 Da (octamer, gel filtration); 1330000 Da (multimer, gel filtration)
Thermal stability: 55 °C (melting point of wild type and S466L mutant)
Purification: two patient-derived forms S466L and I435T, 95% purity
Application: medicine (inherited deficiency leads to homocystinuria, an autosomal recessivlely inherited disease of sulfur metabolism)

Jhee, K.H.; Niks, D.; McPhie, P.; Dunn, M.F.; Miles, E.W. The reaction of yeast cystathionine beta-synthase is rate-limited by the conversion of aminoacrylate to cystathionine (2001), Biochemistry, 40, 10873-10880.
Organisms: Saccharomyces cerevisiae
Reaction and mechanism: L-serine + L-homocysteine = L-cystathionine + H2O (mechanism)
Substrates and products: L-Serine + homocysteine <=> Cystathionine + H2O
Cofactors: pyridoxal 5'-phosphate (forms a series of intermediates during the reaction, gem-diamine and external aldimine of aminoacrylate are the primary intermediates in the forward half-reaction with L-serine and the external aldimine of aminoacrylate or its complex with L-homocysteine is the primary intermediate in the reverse half-reaction with L-cystathionine)

Taoka, S.; Lepore, B.W.; Kabil, O.; Ojha, S.; Ringe, D.; Banerjee, R. Human cystathionine beta-synthase is a heme sensor protein. Evidence that the redox sensor is heme and not the vicinal cysteines in the CXXC motif seen in the crystal structure of the truncated enzyme (2002), Biochemistry, 41, 10454-10461.
Organisms: Homo sapiens
Protein: CBS (P35520)
Substrates and products: L-Serine + homocysteine -> Cystathionine + H2O (beta-replacement reaction)
Cofactors: heme (b-type heme); pyridoxal 5'-phosphate
Activators (+): enzyme is more active under oxidizing conditions; S-adenosyl-L-methionine (activates 2fold)
Variants: C272A (2fold lower heme content, 2fold lower specific activity, 2fold higher activity in the presence of S-adenosyl-L-methionine); C274S (2fold lower heme content, 2fold lower specific activity, 2fold higher activity in the presence of S-adenosyl-L-methionine); deletion mutant CBSdeltaN43/deltaC143 lacking C-terminal and N-terminal amino acids
Crystal structure: catalytic core, hanging drop vapor diffusion method

Evande, R.; Blom, H.; Boers, G.H.; Banerjee, R. Alleviation of intrasteric inhibition by the pathogenic activation domain mutation, D444N, in human cystathionine beta-synthase (2002), Biochemistry, 41, 11832-11837.
Organisms: Homo sapiens
Substrates and products: L-Serine + homocysteine -> Cystathionine + H2O
Cofactors: heme; pyridoxal 5'-phosphate
Activators (+): S-adenosyl-L-methionine (2fold activation, allosteric regulator)
Inhibitors (-): regulatory domain (exerts an inhibitory effect on the enzyme, deletion is correlated with a 1fold increase in catalytic activity)
Specific activity: 2.65 µmol/min/mg (wild-type enzyme in the presence of S-adenosyl-L-methionine); 3.95 µmol/min/mg (D144N mutant in the presence of S-adenosyl-L-methionine)
Source tissue: fibroblast
Variants: D444N (mutant is unresponsive to physiological S-adenosyl-L-methionine concentrations, but can be activated in the presence of supraphysiological concentrations)
Thermal stability: 48 °C (stable up to)